Fumarate metabolism

Organism: Plasmodium falciparum 3D7
Source: Malaria Parasite Metabolic Pathways (MPMP)

Category: Biochemistry > Carbohydrates

Proteins in the map:
- adenylosuccinate lyase (EC 4.3.2.2): PF3D7_0206700
- adenylosuccinate synthetase (EC 6.3.4.4): PF3D7_1354500
- AMP deaminase (EC 3.5.4.6): PF3D7_1329400
- aspartate aminotransferase (EC 2.6.1.1): PF3D7_0204500 (aspartate transaminase)
- Complex III (EC 1.10.2.2): PF3D7_0622600 (cytochrome b-c1 complex subunit 9, putative); PF3D7_1012300 (cytochrome b-c1 complex subunit 7, putative); PF3D7_1426900 (cytochrome b-c1 complex subunit 6, putative); PF3D7_1439400 (cytochrome b-c1 complex subunit Rieske, putative)
- CoQ: PF3D7_0807400 (coenzyme q-binding protein coq10 homolog, mitochondrial)
- DTC: PF3D7_0823900 (dicarboxylate/tricarboxylate carrier, DTC)
- fumarate hydratase (EC 4.2.1.2): PF3D7_0927300
- lactate dehydrogenase (EC 1.1.1.27): PF3D7_1325200
- L-lactate dehydrogenase (EC 1.1.1.27): PF3D7_1324900
- malate:quinone oxidoreductase (EC 1.1.5.4): PF3D7_0616800 (malate:quinone oxidoreductase, putative)
- pyruvate kinase (EC 2.7.1.40): PF3D7_0626800
